KLC1
Organism: Homo sapiens

Complexes listed under this subunit:
KLC1 x2 [PDB; PDB:7ai4, PDB:7aie]
HT_SC_Cluster366: KLC1, COA8, GIT1 [Compleat]
RAB27A-SLP3-KLC1 transport complex: RAB27A, KLC1, SYTL3 [CORUM; PMID 22308290]
nKHC-KLC1-KLC2 kinesin complex: KLC1, KIF5A, COA8, KLC2 [Compleat; PMID 9624122]
uKHC-KLC1-KLC2 kinesin complex: KIF5C, KIF5B, KLC1, COA8, KLC2 [Compleat; PMID 9624122]
KLC1-nKHC-uKHC kinesin complex: KIF5C, KIF5B, KLC1, KIF5A, COA8 [Compleat; PMID 9624122]
HT_DM_Cluster110: BMPR1B, KIF5C, KIF5B, BMPR1A, KLC1, KIF5A, KLC3, NAPRT, COA8, KLC2, KLC4 [Compleat; PMID 22036573]